Automatic matches of the figure's words to Homo sapiens gene names (unchecked): ATF6, EIF2A, ATF4, XBP1, TRAF2

Caption: Schematic model of UPR signalling. Under ER stress, GRP78 is released from IRE1, PERK, and ATF6, inducing three separate UPR signals; (1) PERK phosphorylates eIF2α, inhibiting protein translation. Phospho eIF2α enhances ATF4 expression, activating the transcription of UPR genes that regulate the antioxidative response, autophagy, and apoptosis mechanisms. (2) IRE1 induces XBP-1 splicing and RIDD pathway through RNase activity. XBP1s regulates genes involved in ER proteostasis, while RIDD modulates degradation of mRNAs and miRNAs to reduce protein burden. On the other hand, cytosolic domain of IRE1 interacts with TRAF2 to activate ASK1 and JNK, inducing apoptosis. (3) ATF6 is transported to the Golgi apparatus followed by its cleavage via proteases. Then, active cATF6 enters the nucleus and modulates ER enzymes and chaperones. ASK1, apoptosis signal-regulating kinase; ATF6, activating transcription factor 6; ATF4, activating transcription factor 4; cATF6, cleaved ATF6; eIF2α, eukaryotic initiation factor 2α; GRP78, glucose-regulated protein 78; IRE1, inositol-requiring enzyme; JNK, c-Jun amino-terminal kinase; PERK, protein kinase-like ER kinase; RIDD, regulated IRE1-dependent decay; S1P, site 1 protease; S2P, site 2 protease; TRAF2, tumor necrosis factor receptor-associated factor 2; UPR, unfolded protein response; XBP1, X-box binding protein 1; XBP1s, spliced x-box binding protein 1.
Paper: Endoplasmic Reticulum Stress and miRNA Impairment in Aging and Age-Related Diseases. Tugce Demirel-Yalciner, et al. Front Aging. 2021;2:790702. PMC9261320, F1
Pathway figure: Endoplasmic Reticulum Stress and miRNA Impairment in Aging and Age-Related Diseases
